Olfr1058 (MGI:MGI:3030892)
GO-CAM causal activity model. Organism: Mus musculus.

Annotated activities:
- Or8k24 acts causally upstream of or within sensory perception of smell [sequence alignment: PMID 14611657]
- Or8k24 acts causally upstream of or within G protein-coupled receptor signaling pathway [sequence alignment: PMID 14611657]
- Or8k24 has olfactory receptor activity [sequence alignment: PMID 14611657]
Other statements:
- Or8k24 (located in membrane) [sequence alignment: PMID 14611657]